Pyrroloquinoline quinone biosynthesis in Nitrosococcus oceani (strain ATCC 19707 / BCRC 17464 / JCM 30415 / NCIMB 11848 / C-107)

Class: Cofactor biosynthesis

Member: Coenzyme PQQ synthesis protein B, gene pqqB (Noc_2620), UniProt Q3J7X3
  Function: May be involved in the transport of PQQ or its precursor to the periplasm.
  Evidence for the pathway: by sequence model
